edaglitazone
Type: synthetic organic

Targets:
- Peroxisome proliferator-activated receptor-α [PPARA] (agonist; pEC50 6.0; human; PMID 22489042)
- Peroxisome proliferator-activated receptor-γ [PPARG] (agonist, selective; pEC50 7.4; human; PMID 22489042)